# References for The Multivalent Superstructure Cation Transporter (MSCT) Family (TC 2.B.64)

McNally, B.A., E.J. O'Neil, A. Nguyen, and B.D. Smith. (2008). Membrane transporters for anions that use a relay mechanism. J. Am. Chem. Soc. 130: 17274-17275.